Organism: multiple species (generic pathway)

Steps (the source gives no order; links and order are inferred where one step's product is used by another):

Step 1: State transition
Inputs: deoxyribose-1-phosphate + guanine
Outputs: deoxyguanosine + PO4
Enzyme or catalyst: Deoxyguanosine phosphorylase
Where:
  Deoxyguanosine phosphorylase: family of Homo sapiens PNP; Anopheles gambiae pnp; Bacillus subtilis subsp. subtilis str. 168 punA; Bos taurus PNP; Caenorhabditis briggsae A0AAE9EYT1; Caenorhabditis elegans pnp-1; Drosophila melanogaster CG16758; Macaca mulatta PNP; Mus musculus Pnp, Pnp2; Mycobacterium tuberculosis H37Rv punA; Pan troglodytes PNP; Saccharomyces cerevisiae S288C PNP1; Schizosaccharomyces pombe 972h- SPAC1805.16c; Streptomyces coelicolor A3(2) SCO4917; Thermotoga maritima MSB8 TM_1737, TM_1596
Followed by: step 2

Step 2: State transition
Inputs: xanthosine + PO4
Outputs: ribose-1-phosphate + xanthine
Enzyme or catalyst: Xanthosine phosphorylase
Followed by: step 6, step 3

Step 3: State transition
Inputs: ribose-1-phosphate + guanine
Outputs: guanosine + PO4
Enzyme or catalyst: Guanosine phosphorylase
Where:
  Guanosine phosphorylase: family of Homo sapiens PNP; Anopheles gambiae pnp; Bacillus subtilis subsp. subtilis str. 168 punA; Bos taurus PNP; Caenorhabditis briggsae A0AAE9EYT1; Caenorhabditis elegans pnp-1; Drosophila melanogaster CG16758; Macaca mulatta PNP; Mus musculus Pnp, Pnp2; Mycobacterium tuberculosis H37Rv punA; Pan troglodytes PNP; Saccharomyces cerevisiae S288C PNP1; Schizosaccharomyces pombe 972h- SPAC1805.16c; Streptomyces coelicolor A3(2) SCO4917; Thermotoga maritima MSB8 TM_1737, TM_1596
Followed by: step 2, step 4

Step 4: State transition
Inputs: guanosine + ATP
Outputs: ADP + GMP
Enzyme or catalyst: Guanosine kinase

Step 5: State transition
Inputs: guanine + H2O
Outputs: xanthine + NH3
Enzyme or catalyst: Guanine deaminase
Where:
  Guanine deaminase: family of Homo sapiens GDA; Bos taurus GDA; Deinococcus radiodurans R1 = ATCC 13939 = DSM 20539 guaD; Drosophila melanogaster DhpD; Escherichia coli K-12 guaD; Mus musculus Gda; Neurospora crassa OR74A NCU09621; Pan troglodytes GDA; Pseudomonas aeruginosa PAO1 PA0134, PA1521; Rattus norvegicus Gda; Saccharomyces cerevisiae S288C GUD1; Schizosaccharomyces pombe 972h- SPCC1672.03c
Followed by: step 6

Step 6: State transition
Inputs: PRPP + xanthine
Outputs: xanthosine-5-phosphate + PPi
Enzyme or catalyst: Xanthine phosphoribosyl transferase
Where:
  Xanthine phosphoribosyl transferase: family of Homo sapiens HPRT1, PRTFDC1; Aquifex aeolicus VF5 hpt; Arabidopsis thaliana HGPT; Bacillus subtilis subsp. subtilis str. 168 hprT; Bacteroides thetaiotaomicron VPI-5482 BT_4386; Bos taurus HPRT1, LOC510369; Caenorhabditis briggsae A0AAE9J1H3; Caenorhabditis elegans hprt-1; Danio rerio hprt1; Deinococcus radiodurans R1 = ATCC 13939 = DSM 20539 DR_1376; Fusobacterium nucleatum subsp. nucleatum ATCC 25586 hpt; Gallus gallus HPRT1; Leishmania major HGPRT, XRPT; Macaca mulatta HPRT1, PRTFDC1; Mus musculus Hprt1; Mycobacterium tuberculosis H37Rv hpt; Pan troglodytes PRTFDC1, HPRT1; Plasmodium falciparum 3D7 PF3D7_1012400; Pseudomonas aeruginosa PAO1 PA4645; Rattus norvegicus Prtfdc1, Hprt1; Streptomyces coelicolor A3(2) hprT; Thermotoga maritima MSB8 TM_0206; Trypanosoma brucei brucei TREU927 Tb10.70.6650, Tb10.70.6540

Step 7: State transition
Inputs: PRPP + guanine
Outputs: PPi + GMP
Enzyme or catalyst: Guanine phosphoribosyl transferase
Where:
  Guanine phosphoribosyl transferase: family of Homo sapiens HPRT1, PRTFDC1; Aquifex aeolicus VF5 hpt; Arabidopsis thaliana HGPT; Bacillus subtilis subsp. subtilis str. 168 hprT; Bacteroides thetaiotaomicron VPI-5482 BT_4386; Bos taurus HPRT1, LOC510369; Caenorhabditis briggsae A0AAE9J1H3; Caenorhabditis elegans hprt-1; Danio rerio hprt1; Deinococcus radiodurans R1 = ATCC 13939 = DSM 20539 DR_1376; Fusobacterium nucleatum subsp. nucleatum ATCC 25586 hpt; Gallus gallus HPRT1; Leishmania major HGPRT, XRPT; Macaca mulatta HPRT1, PRTFDC1; Mus musculus Hprt1; Mycobacterium tuberculosis H37Rv hpt; Pan troglodytes PRTFDC1, HPRT1; Plasmodium falciparum 3D7 PF3D7_1012400; Pseudomonas aeruginosa PAO1 PA4645; Rattus norvegicus Prtfdc1, Hprt1; Streptomyces coelicolor A3(2) hprT; Thermotoga maritima MSB8 TM_0206; Trypanosoma brucei brucei TREU927 Tb10.70.6650, Tb10.70.6540

Participating genes (4): GDA, HPRT1, PNP, PRTFDC1

Name of the pathway: Xanthine and guanine salvage pathway
PANTHER Pathway P02788

Purine nucleosides can be synthesize in two ways, de novo biosynthesis and salvaging pathways. In salvaging pathways nucleosides from RNA and DNA breakdown can reenter purine nucleoside de novo biosynthesis.
Website=www.biocyc.org/Ecoli/Pathways/
Reference: Voet and Voet (textbook) Biochemistry